Curated chemical-gene interactions, Comparative Toxicogenomics Database
Organism: Homo sapiens

Effects on cell and tissue processes:
- the compound affects glucose homeostasis, in Plasma (PMID 32480407)
- the compound results in increased positive regulation of telomere maintenance via telomere lengthening, in Fetal Blood, Telomere (PMID 34193151)
- [the compound affects regulation of thyroid hormone generation] which affects the abundance of Thyroxine, in Plasma (PMID 32311629)
- [the compound affects regulation of thyroid hormone generation] which results in decreased secretion of Thyroxine, in Plasma (PMID 29488882)

Compound: 2-(N-methylperfluorooctanesulfonamido)acetic acid (MeSH C000601538)
